Curated chemical-gene interactions, Comparative Toxicogenomics Database
Organism: Oryctolagus cuniculus

The compound binds to protein:
- ACTA1 (PMID 14612571)

Compound: halichondramide (MeSH C470372)
